Pathway figure: Cucurbitacin B-induced TNF-R1 ectodomain shedding
Paper: Cucurbitacin B Promotes Tumor Necrosis Factor Receptor 1 Ectodomain Shedding by Selectively Activating the Extracellular Signal-Regulated Kinase Signaling Pathway. Piimwara Yarangsee, et al. Int J Mol Sci. 2026 Jun;27(11). PMC13257231, F11
Text mining of the figure suggests these Homo sapiens genes: TNFRSF1A, EPHB2, MAPK1, MAPK3, MAP2K7, MAP2K1, MAP2K2, CRK, MAPK14, AIMP2, GRAP2, AHSA1, POLDIP2, MAPK11, MAPK12, MAPK13, RAF1, RNASE3, MAPK8, MAPK9, MAPK10

Caption: Schematic of cucurbitacin B-induced TNF-R1 ectodomain shedding. Multiple ADAM proteases cleave full-length TNF-R1 at a membrane-proximal site. The resultant soluble TNF-R1, consisting of the extracellular domain, is released into the culture medium. The membrane-bound intracellular region of TNF-R1 then appears to undergo lysosomal degradation. Cucurbitacin B selectively activates the ERK pathway via the RAF1–MEK–ERK axis, while exerting minimal effects on the activation of p38 MAPK and JNK. ERK may contribute to the activation of ADAM proteases involved in TNF-R1 shedding. TNF-R1 ectodomain shedding induced by cucurbitacin B is attenuated by the metalloprotease inhibitor TAPI-2 and the MEK inhibitor U0126
